Pathway figure: Probing predilection to Crohn's disease and Crohn's disease flares: A crowd-sourced bioinformatics approach
Paper: Probing predilection to Crohn's disease and Crohn's disease flares: A crowd-sourced bioinformatics approach. Jihad Aljabban, et al. J Pathol Inform. 2022;13:100094. PMC9576970, F2
Automatic matches of the figure's words to Homo sapiens gene names (unchecked): AR, PRODH, PLVAP, MS4A4A
Automatic matches of the figure's words to Mus musculus gene names (unchecked): Ar, Prodh, Plvap, Ms4a4a

Caption: Top network (Lipid Metabolism, Molecular Transport, Small Molecule Biochemistry) in the inactive Crohn's disease vs healthy control meta-analysis identified by IPA Network analysis. Legend illustrates class of the gene. Red indicates upregulation and green downregulation, with shade depicting magnitude of change. Solid and dashed lines depict direct and indirect, respectively, relationship between genes. Figure was generated using Ingenuity Pathway Analysis. (For interpretation of the references to colour in this figure legend, the reader is referred to the web version of this article.)
